Participants:
- 3-phenylpyruvate [keto-phenylpyruvate]: CHEBI:18005; formula C9H7O3, charge -1; SMILES O=C([O-])C(=O)Cc1ccccc1
- O2 [dioxygen]: CHEBI:15379; formula O2, charge 0; SMILES O=O
- (2-hydroxyphenyl)acetate: CHEBI:62423; formula C8H7O3, charge -1; SMILES O=C([O-])Cc1ccccc1O
- CO2 [carbon dioxide]: CHEBI:16526; formula CO2, charge 0; SMILES O=C=O
Reaction SMILES (left to right): O=C([O-])C(=O)CC1=CC=CC=C1.O=O>>O=C([O-])CC1=CC=CC=C1O.O=C=O
Status: approved, chemically balanced.

These participants make up RHEA:31107: 3-phenylpyruvate + O2 = (2-hydroxyphenyl)acetate + CO2
Cross-references: MetaCyc RXN-10815; KEGG R01372
